A KEGG ortholog group

Pathways
* Protein processing in endoplasmic reticulum (map04141)
* Longevity regulating pathway - multiple species (map04213)

Diseases
* Dilated cardiomyopathy (H00294)
* Myofibrillar myopathies (H00595)
* Cataract (H01202)

Functional classification
* KEGG Orthology (KO) > Brite Hierarchies > Protein families: genetic information processing > Chaperones and folding catalysts
* KEGG Orthology (KO) > Brite Hierarchies > Protein families: signaling and cellular processes > Exosome
* Chaperones and folding catalysts > Heat shock proteins > HSP20
* Exosome > Exosomal proteins > Exosomal proteins of other body fluids (saliva and urine)

This ortholog is crystallin, alpha B.
KEGG ortholog K09542
Symbol: CRYAB

Genes in model organisms
* Homo sapiens (human): CRYAB
* Mus musculus (house mouse): Cryab
* Drosophila melanogaster (fruit fly): l(2)efl
* Rattus norvegicus (rat): Cryab
* Danio rerio (zebrafish): cryaba

References
* Derham BK and Harding JJ. Alpha-crystallin as a molecular chaperone. Prog Retin Eye Res 18:463-509 (1999) doi:10.1016/S1350-9462(98)00030-5
